Curated chemical-gene interactions, Comparative Toxicogenomics Database
Organism: Homo sapiens

The compound results in decreased activity of protein:
- CCNE1, CDK2 (PMID 17217918)
- CYP1A1, CYP2B6 (PMID 10805063)
- CYP19A1 (PMID 26141389)
- CYP1B1 (PMID 33814510)
- CYP2J2 (PMID 30965050)
- CYP3A4 (PMID 39023798)

The compound results in decreased expression of protein:
- LEP, RETN (PMID 18199500)
- PPBP, SELP (PMID 15513305)
- INS (PMID 19651449)

The compound results in increased expression of protein:
- ADIPOQ (PMID 18199500)
- CDKN1A (PMID 17217918)
- TGFB1 (PMID 12937228)

The compound results in decreased expression of:
- LEP, RTN (PMID 19059660)

The compound results in increased expression of:
- ADIPOQ (PMID 19059660)

The compound affects the expression of protein:
- EDN1 (PMID 11369837)

The compound results in increased expression of protein modified form:
- JAK2 (PMID 18298949)

The compound results in decreased phosphorylation of protein:
- RB1 (PMID 17217918)

The compound results in decreased susceptibility to protein:
- TGFB1 (PMID 21337027)

Interactions in context:
- the compound inhibits the reaction [AGT results in decreased expression of BCL2 mRNA] (PMID 21376258)
- the compound inhibits the reaction [AGT results in decreased expression of BCL2 protein] (PMID 21376258)
- the compound inhibits the reaction [AGT results in increased expression of BAX mRNA] (PMID 21376258)
- the compound inhibits the reaction [AGT results in increased expression of BAX protein] (PMID 21376258)
- the compound inhibits the reaction [AGT results in increased expression of OLR1 mRNA] (PMID 21376258)
- the compound inhibits the reaction [AGT results in increased expression of OLR1 protein] (PMID 21376258)
- the compound inhibits the reaction [Iohexol results in increased expression of BAX protein] (PMID 36207783)
- the compound inhibits the reaction [Iohexol results in decreased expression of BCL2 protein] (PMID 36207783)
- [the compound co-treated with Topotecan] results in increased activity of CASP3 protein (PMID 16516327)
- the compound inhibits the reaction [Iohexol results in increased cleavage of CASP3 protein] (PMID 36207783)
- [the compound co-treated with Topotecan] results in increased activity of CASP7 protein (PMID 16516327)
- [the compound co-treated with Topotecan] results in increased activity of CASP8 protein (PMID 16516327)
- the compound results in decreased activity of and results in decreased expression of CCND1 protein (PMID 17217918)
- the compound results in decreased activity of and results in decreased expression of CDK4 protein (PMID 17217918)
- [Atorvastatin co-treated with the compound] results in decreased expression of CRP protein (PMID 18389332)
- CYP3A5 gene affects the susceptibility to the compound (PMID 22149319)
- the compound binds to and results in increased activity of PGR protein (PMID 25752796)
- the compound inhibits the reaction [Iohexol results in increased expression of PPIF protein] (PMID 36207783)
- [Indomethacin co-treated with the compound] results in decreased expression of REN protein (PMID 11078175)
- the compound inhibits the reaction [[Doxorubicin co-treated with TGFB1 protein] results in increased phosphorylation of SMAD2 protein] (PMID 21337027)
- the compound inhibits the reaction [[Doxorubicin co-treated with TGFB1 protein] results in increased expression of SMAD4 mRNA] (PMID 21337027)
- the compound inhibits the reaction [[Doxorubicin co-treated with TGFB1 protein] results in increased expression of SMAD4 protein] (PMID 21337027)
- the compound results in decreased susceptibility to [TGFB1 protein co-treated with Doxorubicin] (PMID 21337027)
- the compound binds to and results in increased activity of THRB protein (PMID 25752796)

Effects on cell and tissue processes:
- the compound inhibits the reaction [AGT results in increased apoptotic process], in Umbilical Veins, Endothelium, Cells, Cultured (PMID 21376258)
- the compound inhibits the reaction [Diatrizoate Meglumine results in increased apoptotic process], in Kidney, Cell Line (PMID 18007075)
- the compound promotes the reaction [Topotecan results in increased apoptotic process], in HL-60 Cells (PMID 16516327, 16684125)
- the compound promotes the reaction [Topotecan results in increased apoptotic process], in K562 Cells (PMID 16516327, 16684125)
- the compound results in decreased aromatase activity, in Breast, MCF-7 Cells (PMID 26141389)
- the compound inhibits the reaction [[Iohexol affects ATP metabolic process] which results in decreased abundance of Adenosine Triphosphate], in Kidney Tubules, Proximal, Cell Line, Transformed (PMID 36207783)
- the compound results in decreased cell cycle, in Epidermis, Cell Line, Tumor (PMID 17217918)
- the compound results in decreased cell population proliferation, in Epidermis, Cell Line, Tumor (PMID 17217918)
- the compound results in decreased cell population proliferation, in Arteries, Muscle, Smooth, Cells, Cultured (PMID 18298949)
- the compound inhibits the reaction [Iohexol results in decreased cellular metabolic process], in Kidney Tubules, Proximal, Cell Line, Transformed (PMID 36207783)
- the compound promotes the reaction [Doxorubicin results in decreased cellular metabolic process], in Stomach, Cell Line, Tumor (PMID 33771646)
- the compound inhibits the reaction [[Iohexol results in increased detection of oxidative stress] which results in increased abundance of Malondialdehyde], in Kidney Tubules, Proximal, Cell Line, Transformed (PMID 36207783)
- the compound inhibits the reaction [[Iohexol results in increased detection of oxidative stress] which results in increased abundance of Reactive Oxygen Species], in Kidney Tubules, Proximal, Cell Line, Transformed, Intracellular Space (PMID 36207783)
- the compound affects glomerular filtration, in Kidney Glomerulus (PMID 9794569)
- the compound results in increased glomerular filtration, in Kidney (PMID 11369837, 13679494)
- the compound inhibits the reaction [Iohexol affects mitochondrial permeability transition pore complex], in Kidney Tubules, Proximal, Cell Line, Transformed (PMID 36207783)
- the compound results in decreased monoatomic ion transport, in Epidermis, Cell Line, Tumor (PMID 17217918)
- aliskiren promotes the reaction [the compound affects regulation of blood pressure], in Cardiovascular System (PMID 17917501)
- the compound affects regulation of blood pressure, in Cardiovascular System (PMID 16331116, 17917501, 1839434)
- [the compound co-treated with Hydrochlorothiazide] results in increased regulation of blood pressure, in Cardiovascular System (PMID 19384192)
- [the compound co-treated with Indapamide] results in decreased regulation of blood pressure, in Cardiovascular System (PMID 18388088)
- [the compound co-treated with Valsartan] promotes the reaction [Hydrochlorothiazide results in decreased regulation of blood pressure], in Cardiovascular System (PMID 20517471)
- the compound inhibits the reaction [Cyclosporine results in increased regulation of blood pressure], in Blood Vessels (PMID 9794569)
- the compound results in decreased regulation of blood pressure, in Cardiovascular System (PMID 10529039, 10826403, 10904241)
- the compound results in decreased regulation of blood pressure, in Blood Vessels (PMID 10923530, 11248761, 19626403)
- Atorvastatin promotes the reaction [the compound results in decreased regulation of blood pressure], in Cardiovascular System (PMID 18389332)
- [Hydrochlorothiazide co-treated with the compound] promotes the reaction [Valsartan results in decreased regulation of blood pressure], in Cardiovascular System (PMID 20517471)
- [Hydrochlorothiazide co-treated with Valsartan] promotes the reaction [the compound results in decreased regulation of blood pressure], in Cardiovascular System (PMID 20517471)
- the compound affects regulation of heart rate, in Heart (PMID 16331116)
- the compound results in increased regulation of heart rate, in Cardiovascular System (PMID 2139339, 8582392)
- the compound results in increased regulation of heart rate, in Heart (PMID 9551874)
- the compound inhibits the reaction [Norepinephrine results in increased vasoconstriction], in Radial Artery (PMID 10800790)
- the compound results in decreased vasoconstriction, in Lung (PMID 10759437)

Compound: Amlodipine (MeSH D017311)
